Curated chemical-gene interactions, Comparative Toxicogenomics Database
Organism: Homo sapiens

Interactions in context:
- the compound inhibits the reaction [CAMP protein promotes the reaction [TLR2 protein results in increased expression of CCL5 mRNA]] (PMID 35926563)
- the compound inhibits the reaction [CAMP protein promotes the reaction [TLR2 protein results in increased expression of CXCL10 mRNA]] (PMID 35926563)
- the compound inhibits the reaction [CAMP protein promotes the reaction [TLR2 protein results in increased expression of CXCL10 protein]] (PMID 35926563)
- the compound inhibits the reaction [CAMP protein promotes the reaction [TLR2 protein results in increased expression of CXCL11 mRNA]] (PMID 35926563)
- the compound inhibits the reaction [CAMP protein promotes the reaction [TLR2 protein results in increased expression of CXCL11 protein]] (PMID 35926563)
- the compound inhibits the reaction [CAMP protein promotes the reaction [TLR2 protein results in increased expression of CXCL9 mRNA]] (PMID 35926563)
- the compound inhibits the reaction [CAMP protein promotes the reaction [TLR2 protein results in increased expression of CXCL9 protein]] (PMID 35926563)
- the compound inhibits the reaction [CAMP protein results in increased expression of CCL5 mRNA] (PMID 35926563)
- the compound inhibits the reaction [CAMP protein results in increased expression of CCL5 protein] (PMID 35926563)
- the compound inhibits the reaction [CAMP protein results in increased expression of CXCL10 mRNA] (PMID 35926563)
- the compound inhibits the reaction [CAMP protein results in increased expression of CXCL10 protein] (PMID 35926563)
- the compound inhibits the reaction [CAMP protein results in increased expression of CXCL11 mRNA] (PMID 35926563)
- the compound inhibits the reaction [CAMP protein results in increased expression of CXCL11 protein] (PMID 35926563)
- the compound inhibits the reaction [CAMP protein results in increased expression of CXCL9 mRNA] (PMID 35926563)
- the compound inhibits the reaction [CAMP protein results in increased expression of CXCL9 protein] (PMID 35926563)
- the compound inhibits the reaction [CAMP protein results in increased expression of TLR2 mRNA] (PMID 35926563)
- the compound inhibits the reaction [CAMP protein results in increased expression of TLR2 protein] (PMID 35926563)

Effects on cell and tissue processes:
- the compound inhibits the reaction [CAMP protein results in increased leukocyte migration involved in inflammatory response], in Dermis (PMID 35926563)

Compound: tapinarof (MeSH C571829)
